Organism: Homo sapiens
Source: miRTarBase
Content: experimentally tested microRNA to target interactions; genes are those of the organism named

Repressed targets with strong evidence (1):
- ERBB2 (erb-b2 receptor tyrosine kinase 2): Luciferase reporter assay; PMID 24148764

Weak evidence from HITS-CLIP, PMID 19536157 (2):
MSR1 NDUFAF7

Weak evidence from HITS-CLIP, PMID 23313552 (2):
- SCD (stearoyl-CoA desaturase)
- RNF115 (ring finger protein 115)

Weak evidence from HITS-CLIP, PMID 23824327 (3):
- SRGAP2 (SLIT-ROBO Rho GTPase activating protein 2)
- CCDC149 (coiled-coil domain containing 149)
- TECPR2 (tectonin beta-propeller repeat containing 2)

Weak evidence from HITS-CLIP, PMID 27418678 (1):
POU2F2

Weak evidence from PAR-CLIP, PMID 20371350 (3):
- BLTP3A (bridge-like lipid transfer protein family member 3A)
- GNA13 (G protein subunit alpha 13)
- QRFPR (pyroglutamylated RFamide peptide receptor)

Weak evidence from PAR-CLIP, PMID 21572407 (3):
GLRX5, RRM2, ZNF850

Weak evidence from PAR-CLIP, PMID 22012620 (2):
- GTPBP10 (GTP binding protein 10)
- MYO10 (myosin X)

Weak evidence from PAR-CLIP, PMID 23446348 (3):
- H1-0 (H1.0 linker histone)
- RPL41 (ribosomal protein L41)
- STRIP2 (striatin interacting protein 2)

Weak evidence from PAR-CLIP, PMID 23592263 (4):
- ALDH9A1 (aldehyde dehydrogenase 9 family member A1)
- CREBRF (CREB3 regulatory factor)
- PITPNM3 (PITPNM family member 3)
- TET3 (tet methylcytosine dioxygenase 3)

Weak evidence from PAR-CLIP, PMID 26701625 (1):
- EIF2S3 (eukaryotic translation initiation factor 2 subunit gamma)

Weak evidence from PAR-CLIP, PMID 27292025 (1):
- RPL13A (ribosomal protein L13a)

microRNA: hsa-miR-323b-5p
